GUT1 (SGD:S000001024)
GO-CAM causal activity model. Organism: Saccharomyces cerevisiae S288C.

Annotated activities:
- GUT1 has glycerol kinase activity [PMID 8358828]
- GUT1 acts in glycerol metabolic process [PMID 8358828]
Other statements:
- GUT1 (located in cytoplasm) [PMID 14562095]
- GUT1 (located in mitochondrion) [PMID 17054397]